Pathway: AMP biosynthesis via de novo pathway
Organism: Blastomyces gilchristii (strain SLH14081) (Blastomyces dermatitidis)

Class: Purine metabolism

Sub-pathway: AMP from IMP
Step 1 of 2: Adenylosuccinate synthetase, gene BDBG_03049, UniProt C5JKJ6, EC 6.3.4.4
  IMP + L-aspartate + GTP = N(6)-(1,2-dicarboxyethyl)-AMP + GDP + phosphate + 2 H(+) [RHEA:15753]
  Cofactors: Mg(2+)
  Location: Cytoplasm
  Evidence for the pathway: by sequence model
